Reaction: GDP + CMP + H(+) = GTP + cytidine
Mass and charge balanced.

The same reaction in each source database:
- BiGG: CMP C9H12N3O8P + GDP C10H12N5O11P2 + H+ = Cytidine + GTP C10H12N5O14P3
- BiGG: CMP C9H12N3O8P + GDP C10H12N5O11P2 = Cytidine + GTP C10H12N5O14P3
- KEGG: GTP + Cytidine <=> GDP + CMP
- MetaCyc: cytidine + GTP => H+ + CMP + GDP
- Rhea: cytidine + GTP = CMP + GDP + H(+)
- ModelSEED: GTP + Cytidine = GDP + CMP + H+
- VMH: GTP + Cytidine => h + CMP + GDP
- VMH: GTP + Cytidine => h + GDP + CMP

Names: Cytidine kinase (GTP); GTP:cytidine 5'-phosphotransferase; R00517; cytidine kinase (GTP); cytidine kinase; uridine/cytidine kinase
EC numbers: 2.7.1.-; 2.7.1.213 (cytidine kinase); 2.7.1.48 (uridine/cytidine kinase)
Source identifiers: BiGG CYTDK2, BiGG CYTDK2_1, KEGG R00517, MetaCyc CYTIDINEKIN-RXN, Rhea 28162, ModelSEED rxn00369, VMH CYTDK2, VMH HMR_4182
MetaNetX MNXR190862
